A KEGG ortholog group

## Reactions catalysed
(S)-Ureidoglycolate <=> Glyoxylate + Urea (R00776)

## Pathways
Purine metabolism (map00230)
Metabolic pathways (map01100)

## Functional classification
Enzymes > 4. Lyases > 4.3  Carbon-nitrogen lyases > 4.3.2  Amidine-lyases > 4.3.2.3  this ortholog

The ortholog described above: ureidoglycolate lyase
KEGG ortholog K16856
Symbol: ugl
EC: 4.3.2.3

## Cross-references
GO: 0050385

## References
McIninch JK et al. Catalysis, stereochemistry, and inhibition of ureidoglycolate lyase. J Biol Chem 278:50091-100 (2003) doi:10.1074/jbc.M303828200
